MNXR168282: tRNA1(Val) (adenine(37)-N(6))-methyltransferase

Reaction: adenosine(37) in tRNA1(Val) + S-adenosyl-L-methionine = N(6)-methyladenosine(37) in tRNA1(Val) + S-adenosyl-L-homocysteine
Not balanced or not checked.
Compounds:
- adenosine(37) in tRNA1(Val) (MNXM1090073; rheaG:10369)
- S-adenosyl-L-methionine (MNXM1363767; chebi:59789), C15H23N6O5S, charge 1, SMILES C[S+](CC[C@H]([NH3+])C(=O)[O-])C[C@H]1O[C@@H](N2C=NC3=C2N=CN=C3N)[C@H](O)[C@@H]1O
- N(6)-methyladenosine(37) in tRNA1(Val) (MNXM1090074; rheaG:10370)
- S-adenosyl-L-homocysteine (MNXM1102167; chebi:57856), C14H20N6O5S, charge 0, SMILES NC1=NC=NC2=C1N=CN2[C@@H]1O[C@H](CSCC[C@H]([NH3+])C(=O)[O-])[C@@H](O)[C@H]1O
EC numbers: 2.1.1.223 (tRNA1(Val) (adenine(37)-N(6))-methyltransferase)

The same reaction in each source database:
- Rhea 43160: adenosine(37) in tRNA1(Val) + S-adenosyl-L-methionine = N(6)-methyladenosine(37) in tRNA1(Val) + S-adenosyl-L-homocysteine + H(+)
